Curated chemical-gene interactions, Comparative Toxicogenomics Database
Organism: Mus musculus

The compound results in increased activity of protein:
- Kcnq2 (PMID 15139767)

Compound: N-(1-(3-morpholin-4-ylphenyl)ethyl)-3-phenylacrylamide (MeSH C476437)
